PLA2G16, phospholipase A2, group XVI (Macaca mulatta)

Lipid-related gene in the LIPID MAPS Proteome Database (LMP014590). Gene ID 722178. UniProt H9FPB2.

Alternate names: group XVI phospholipase A2;
Map Location: chromosome:14
KEGG pathways: Arachidonic acid metabolism; Ether lipid metabolism; Glycerophospholipid metabolism; Linoleic acid metabolism; Metabolic pathways; Ras signaling pathway; alpha-Linolenic acid metabolism
Domains: LRAT-like domain